spermine and spermidine degradation I

Organism: Arabidopsis thaliana
Source: AraCyc PMN 17

Reaction steps:
1. acetyl-CoA + spermine => N1-acetylspermine + coenzyme A + H+ (EC 2.3.1.57; RXN-9939)
   no enzyme is linked to this step in the database
2. N1-acetylspermine + dioxygen + H2O => spermidine + 3-acetamidopropanal + hydrogen peroxide (EC 1.5.3.13; RXN-9940)
   enzyme: N(1)-acetylpolyamine oxidase, encoded by AT4G29720
3. spermine + dioxygen + H2O => spermidine + 3-aminopropanal + hydrogen peroxide (EC 1.5.3.17, 1.5.3.16; RXN-9015)
   enzyme: non-specific polyamine oxidase, encoded by AT4G29720, AT2G43020
   enzyme: spermine oxidase, encoded by PAO3 (AT3G59050); inhibited by putrescine, guazatine, aminoguanidinium; evidence: PMID 18583528. Note: The cDNA of Arabidopsis PAO3 was expressed in E. coli and purified. PAO3 is an FAD-containing polyamine oxidase (PAO). PAO3 oxidizes spermine and spermidine, but not putrescine. The substrate specificity was determined for the purified enzyme. It showed the following substrate preferences in vitro: spermidine > spermine > N1-acetylspermidine > N1-acetylspermine. The corresponding Kcat/Km for each substrate was determined as 6.12, 0.31, 0.042 and 0.01, respectively. Well-known PAO inhibitors guazatine and aminoguanidine were shown to inhibit the enzyme activity, with a Ki of 0.028 uM and 1.08 uM, respectively. Putrescine was also inhibitory, with a Ki of 61.5 uM.
   enzyme: spermine oxidase, encoded by PAO4 (AT1G65840); evidence: PMID 18703589. Note: The cDNA of Arabidopsis PAO4 was expressed in E. coli and purified. AtPAO4 is a flavoprotein. The recombinant enzyme was shown to specifically convert spermine to spermidine. No enzyme activity was detected with spermidine, putrescine, or N1-acetylspermine. AtPAO4 is the major PAO (polyamine oxidase) isoform expressed in Arabidopsis roots.
   enzyme: spermine oxidase, encoded by PAO1 (AT5G13700); evidence: PMID 16778015. Note: spermine oxidase (PAO) is a flavin adenine dinucleotide-dependent enzyme involved in polyamine catabolism. A database search within the Arabidopsis genome sequence showed the presence of a gene (PAO1) encoding a putative PAO with 45% amino acid sequence identity with the maize gene MPAO. The PAO1 cDNA was isolated and expressed in Escherichia coli. The recombinant protein was purified and was shown to be a flavoprotein able to oxidize spermine, norspermine, and N1-acetylspermine [PMID 16778015] The enzyme has a substrate oxidation mode similar to that of animal SMOX-encoded PAOs (which produce 3-aminopropanal) and different from currently characterized plant polyamine oxidases, which produce propane-1,3-diamine (see polyamine oxidase (propane-1,3-diamine forming)).
4. acetyl-CoA + spermidine => N1-acetylspermidine + H+ + coenzyme A (EC 2.3.1.57; SPERMACTRAN-RXN)
   no enzyme is linked to this step in the database
   follows step 2
5. N1-acetylspermidine + dioxygen + H2O => putrescine + 3-acetamidopropanal + hydrogen peroxide (EC 1.5.3.13, 1.5.3.17; RXN-12091)
   enzyme: N(1)-acetylpolyamine oxidase, encoded by AT4G29720, AT2G43020
   enzyme: Polyamine oxidase 3, encoded by PAO3 (AT3G59050); evidence: PMID 18583528. Note: The cDNA of Arabidopsis PAO3 was expressed in E. coli and purified. PAO3 is an FAD-containing polyamine oxidase (PAO). PAO3 oxidizes spermine and spermidine, but not putrescine. The substrate specificity was determined for the purified enzyme. It showed the following substrate preferences in vitro: spermidine > spermine > N1-acetylspermidine > N1-acetylspermine. The corresponding Kcat/Km for each substrate was determined as 6.12, 0.31, 0.042 and 0.01, respectively. Well-known PAO inhibitors guazatine and aminoguanidine were shown to inhibit the enzyme activity, with a Ki of 0.028 uM and 1.08 uM, respectively. Putrescine was also inhibitory, with a Ki of 61.5 uM.
   enzyme: Probable polyamine oxidase 4, encoded by PAO4 (AT1G65840); evidence: PMID 18703589. Note: The cDNA of Arabidopsis PAO4 was expressed in E. coli and purified. AtPAO4 is a flavoprotein. The recombinant enzyme was shown to specifically convert spermine to spermidine. No enzyme activity was detected with spermidine, putrescine, or N1-acetylspermine. AtPAO4 is the major PAO (polyamine oxidase) isoform expressed in Arabidopsis roots.
   enzyme: Polyamine oxidase 1, encoded by PAO1 (AT5G13700); evidence: PMID 16778015. Note: spermine oxidase (PAO) is a flavin adenine dinucleotide-dependent enzyme involved in polyamine catabolism. A database search within the Arabidopsis genome sequence showed the presence of a gene (PAO1) encoding a putative PAO with 45% amino acid sequence identity with the maize gene MPAO. The PAO1 cDNA was isolated and expressed in Escherichia coli. The recombinant protein was purified and was shown to be a flavoprotein able to oxidize spermine, norspermine, and N1-acetylspermine [PMID 16778015] The enzyme has a substrate oxidation mode similar to that of animal SMOX-encoded PAOs (which produce 3-aminopropanal) and different from currently characterized plant polyamine oxidases, which produce propane-1,3-diamine (see polyamine oxidase (propane-1,3-diamine forming)).

Genes (5): PAO5, PAO2, PAO3, PAO4, PAO1

Identifier: PWY-6117
Pathway class: Spermine and Spermidine Degradation
References: PMID 13678416, 16756494, 15221502, 17371265

Summary:
General Background Polyamines such as spermine and spermidine are required for normal cellular function through their interaction with cellular macromolecules. They are critical regulators of cell growth, differentiation and death. Their metabolism is complex and many mechanisms regulate their levels to maintain polyamine homeostasis, including transcriptional, translational and post-translational regulation. Polyamine research has been of particular interest in the development of drugs to treat parasitic infections and cancer. Polyamines are found in all forms of life with the exception of the Methanobacteriales and Halobacteriales orders of archaea. In eukaryotic cells, the three polyamines spermine, spermidine and putrescine are biosynthesized from L-arginine (via L-ornithine) and L-methionine (see pathways spermine biosynthesis, spermidine biosynthesis I and putrescine biosynthesis III). Their degradation has been described as a retroconversion (or counter-conversion) of the biosynthetic process. Reviewed in [PMID 13678416] and [PMID 16756494]. Also see putrescine degradation III. About This Pathway In mammalian cells, the main mechanism for spermine and spermidine degradation involves the use of acetyl-CoA to convert them to N1-acetylated derivatives in the cytosol (a rate-limiting, or regulatory step) controlled by the inducible enzyme spermidine/spermine N1-acetyltransferase. This is followed by oxidation of the N1-acetylated derivatives in perosxisomes by a peroxisomal polyamine oxidase that has a preference for acetylated substrates. In addition, a cytosolic spermine oxidase degrades spermine to spermidine. The 3-aminopropanal formed in this reaction is an intermediate in β-alanine biosynthesis (see β-alanine biosynthesis I and β-alanine biosynthesis). The metabolic fate of 3-acetamidopropanal is unclear, although it may be metabolized within peroxisomes by aldehyde and alcohol dehydrogenases and may give rise to β-alanine via EC 3.5.1.21 (reviewed in [PMID 15221502]). Hydrogen peroxide may be degraded by peroxisomal catalase. In addition to their retroconversion to spermidine or putrescine, the N1-acetylated derivatives are also be exported from normal cells into the extracellular environment, as is putrescine. However, they are found in high concentration inside cancer cells, which links altered polyamine metabolism with carcinogenesis. This is an active field of research. The direct conversion of spermine to spermidine without acetylation, via spermine oxidase, is a more recent discovery and its significance to polyamine metabolism is under investigation. Reviewed in [PMID 13678416, 16756494] and [PMID 17371265].
